calcium peroxide
Sus scrofa, Comparative Toxicogenomics Database, MeSH C403632

Interactions in context:
- [[sodium percarbonate co-treated with calcium peroxide] results in increased abundance of Oxygen] which results in increased expression of PECAM1 protein (PMID 26053405)
- [[sodium percarbonate co-treated with calcium peroxide] results in increased abundance of Oxygen] which results in increased expression of VWF protein (PMID 26053405)

Effects on cell and tissue processes:
- [calcium peroxide results in increased abundance of Oxygen] inhibits the reaction [Oxygen deficiency results in increased cell death], in Insulin-Secreting Cells (PMID 29051963)
- [[sodium percarbonate co-treated with calcium peroxide] results in increased abundance of Oxygen] which results in increased positive regulation of vascular wound healing, in Dermis (PMID 26053405)
- [[sodium percarbonate co-treated with calcium peroxide] results in increased abundance of Oxygen] which results in increased positive regulation of wound healing, spreading of epidermal cells, in Dermis (PMID 26053405)
